Pathway figure: Cytokine signaling cascades that influence tropoelastin transcription
Paper: A cytokine axis regulates elastin formation and degradation. Erin P. Sproul, et al. Matrix Biol. ;32(2):86-94. PMC3633528, F1
Candidate Homo sapiens genes, from OCR of the figure and alias matching: TGFB1, HBEGF, EGF, TGFA, CDK2, CDK4, EBP, JUN, SP1

Caption: Cytokine signaling cascades that influence tropoelastin transcription. Cytokines and signaling pathway intermediates highlighted in red act to suppress tropoelastin transcription. Cytokines and signaling pathway intermediates highlighted in green act to promote tropoelastin transcription. RTK, receptor tyrosine kinases.
